Candidate Homo sapiens genes, from OCR of the figure and alias matching: TLR4, TREM1, ABCG1, LDLR

Caption: Paeoniflorin modulates TREM-1/NF-κB/LXRα/ABCG1 pathway to improve cholesterol metabolism and inflammation in Hyperlipidemic rat
Paper: Paeoniflorin Modulates TREM-1/NF-κB/LXRα/ABCG1 Pathway to Improve Cholesterol Metabolism and Inflammation in Hyperlipidemic Rats. Ying Yang, et al. Int J Mol Sci. 2026 Apr;27(7). PMC13073260, F8
Pathway figure: Paeoniflorin Modulates TREM-1/NFKB/LXRA/ABCG1 Pathway to Improve Cholesterol Metabolism and Inflammation in Hyperlipidemic Rats
